Caption: Overview of the full text. The rumen microbial community and metabolome of the two groups of beef cattle were analyzed. Dietary supplementation with RP-β-Ala increased the abundance of beneficial bacteria, such as Prevotella, Treponema, and Selenomonas, which improved ruminal fermentation, optimized rumen fermentation capacity, and provided more energy for beef cattle growth. The abundance of harmful bacteria, such as Thermobifida, Thermoactinomyces vulgaris, and Saccharopolyspora, was inhibited. Moreover, a significant positive correlation was observed between Saccharopolyspora and spermidine, indicating that this bacterial genus may be an important contributor to the ruminal polyamine pool. Additionally, the arachidonic acid metabolism pathway was modulated. This suggests that RP-β-Ala could stimulate beef cattle growth by boosting antioxidant capacity and reducing inflammation
Paper: Effects of Rumen-Protected β-Alanine on Growth Performance, Rumen Microbiome, and Serum Metabolome of Beef Cattle. Daci Fu, et al. Animals (Basel). 2026 Jan;16(1). PMC12785137, F7
Pathway figure: RP-B-Ala modulates rumen microbiota and metabolome to promote beef cattle growth
